dodecylamine
Danio rerio, Comparative Toxicogenomics Database, MeSH C003935

Interactions in context:
- dodecylamine binds to and results in increased activity of ESR2A protein (PMID 33049310)
- dodecylamine binds to and results in increased activity of ESR2B protein (PMID 33049310)
- dodecylamine binds to and results in increased activity of PPARG protein (PMID 33049310)
